Pathway: acetyl-CoA biosynthesis
Organism: Streptococcus pneumoniae (strain JJA)

Class: Metabolic intermediate biosynthesis

Sub-pathway: acetyl-CoA from acetate
Step 1 of 2: Acetate kinase, gene ackA (SPJ_2050), UniProt C1CGX4, EC 2.7.2.1
  acetate + ATP = acetyl phosphate + ADP [RHEA:11352]
  Cofactors: Mg(2+), Mn(2+)
  Location: Cytoplasm
  Function: Catalyzes the formation of acetyl phosphate from acetate and ATP. Can also catalyze the reverse reaction.
  Evidence for the pathway: by sequence model
